Caption: Schematic model of the signaling networks involving auxin, H2, CO and NO during adventitious rooting. H2 triggers a transient NO and or CO accumulation. In turn, NO and CO induces adventitious root development. The above pathway might be mediated by the expression of CsDNAJ-1, CDPK1/5, CsC6 and AUX22B/D genes and the activity of POD, PPO and IAAO. T bars, inhibition.
Paper: A positive role for hydrogen gas in adventitious root development. Yongchao Zhu, et al. Plant Signal Behav. 2016 Jun;11(6):e1187359. PMC4973760, Figure 1
Pathway figure: Schematic model of the signaling networks involving auxin, H2, CO and NO during adventitious rooting
